d (cpd29957) in ModelSEED biochemistry

Formed in:
- 7 ATP + 14 NADPH + 8 Acetyl-CoA + 14 H+ <=> 6 H2O + 14 NADP + 7 ADP + 7 Phosphate + 8 CoA + d (rxn33899)
Consumed in:
- H2O + UDP-galactose + Glycerol-3-phosphate + 2 d <=> Phosphate + 2 CoA + MGDG + Uracil Diphosphate (rxn33922, EC 2.3.1.15, 2.3.1.51)
- H2O + 2 UDP-galactose + Glycerol-3-phosphate + 2 d <=> Phosphate + 2 CoA + 2,3-Di-O-acyl-1-O-(6-O-alpha-D-galactosyl-beta-D-galactosyl)-D- glycerol + 2 Uracil Diphosphate (rxn33923, EC 2.3.1.15, 2.3.1.51)
- H2O + Glycerol-3-phosphate + UDP-6-sulfoquinovose + 2 d <=> Phosphate + 2 CoA + Sulfoquinovosyldiacyglycerol + Uracil Diphosphate (rxn33924, EC 2.3.1.15, 2.3.1.51)
- 2 H2O + CTP + 2 Glycerol-3-phosphate + 2 d <=> 2 Phosphate + 2 CoA + CMP + Phosphatidylglycerol (rxn33926, EC 2.3.1.15, 2.3.1.51)